Sco-GEM: Aromatic Compounds Degradation, Phenylacetyl CoA Catabolom
Organism: Streptomyces coelicolor A3(2)
1 reaction.
The model file names no subsystems; reactions are grouped by the subsystem or pathway that their identifiers have in BiGG, VMH, KEGG or MetaCyc, so a group may be only a fragment of its pathway.

1. phenylpyruvate decarboxylase, EC 4.1.1.43
   H+ + Phenylpyruvate -> CO2 + Phenylacetaldehyde  (cytoplasm)
   KEGG R01377; MetaNetX MNXR125761, MNXR138719